# Hydroxyspirilloxanthin
KEGG compound C15879
Also called: Monodemethyl spirilloxanthin

Properties:
Formula: C41H58O2
Exact mass: 582.4437
Mol weight: 582.90

Reactions:
Rhodovibrin <=> Hydroxyspirilloxanthin (R07523, EC 1.3.99.27)
Hydroxyspirilloxanthin + S-Adenosyl-L-methionine <=> Spirilloxanthin + S-Adenosyl-L-homocysteine (R07524, EC 2.1.1.210)

Pathways:
Carotenoid biosynthesis (map00906)
Metabolic pathways (map01100)
Biosynthesis of secondary metabolites (map01110)

Modules:
Spirilloxanthin biosynthesis, bacteria, lycopene => spirilloxanthin (M01039)

Classification:
Lipids > PR  Prenol lipids > PR01 Isoprenoids > PR0107 C40 isoprenoids (tetraterpenes)

Cross-references:
PubChem: 47205199
ChEBI: 80150
LIPIDMAPS: LMPR01070137
KNApSAcK: C00022891
J-GLOBAL: J2.795.056F
